Lipid A biosynthetic (Raetz) pathway
Structure–Activity Relationship of Sulfonyl Piperazine LpxH Inhibitors Analyzed by an LpxE-Coupled Malachite Green Assay. Minhee Lee, et al. ACS Infect Dis. ;5(4):641-651. PMC6730544, F1

Lipid A biosynthetic (Raetz) pathway. The conversion of UDP-2,3-diacylglucosamine (UDP-DAGn) to lipid X is catalyzed by LpxH (colored in pink) in the vast majority of human Gram-negative pathogens or its functional paralogs LpxI and LpxG (both colored in green).

Automatic matches of the figure's words to Homo sapiens gene names (unchecked): CEP131
